Transport systems of one family in the Transporter Classification Database (Pore-Forming Toxins (Proteins and Peptides)).

Pore-forming fimbrial (pilin) major subunit of 179 aas (Kumari et al. 2015).
Example: Fimbrial major subunit of Xenorhabdus nematophilus (AAM91931) [Proteobacteria]
Substrates: ion, molecule
Protein: Q8KRT4 - Fimbrial major subunit - Xenorhabdus nematophilus (Achromobacter nematophilus) - 1 TMS - Virion membrane / Single-pass type I membrane protein

Minor F1c fimbrial subunit, SfaD of 179 aas.
Example: SfaD of E. coli [Proteobacteria]
Substrates: ion, molecule
Protein: E1PGF6 - Minor F1C fimbrial subunit SfaD - Escherichia coli OR:K5:H- (strain ABU 83972) - 1 TMS

Putative fimbrial adhesin
Example: Putative adhesin of E. coli [Proteobacteria]
Substrates: ion, molecule
Protein: B7LBJ3 - Putative fimbrial-like adhesin exported protein - Escherichia coli (strain 55989 / EAEC) - 1 TMS

Putative fimbrial adhesin
Example: Adhesin of E. coli [Proteobacteria]
Substrates: ion, molecule
Protein: B7LAC5 - Putative fimbrial-like adhesin protein - Escherichia coli (strain 55989 / EAEC) - 1 TMS

Name of this entry: The Cytotoxic Major Fimbrial Subunit (MrxA) Family (TC 1.C.80).